C10orf137: innate immunity interactions
Curated in InnateDB. Organism: Homo sapiens.

ZNF414 interacts with C10orf137 (physical association). anti tag coimmunoprecipitation, epithelial cell, embryonic kidney cell line, PMID 26186194